Cytosine
Mus musculus, Comparative Toxicogenomics Database, MeSH D003596

Effects on cell and tissue processes:
- [1,3-butadiene affects cytosine metabolic process] which results in decreased abundance of Cytosine, in Lung (PMID 34648870)
- [bisphenol F affects cytosine metabolic process] which results in increased abundance of Cytosine, in Liver (PMID 38685157)
- [Tretinoin affects cytosine metabolic process] which results in increased abundance of Cytosine, in Fetus, Palate (PMID 37278767)
